OSTM1-AS1 (Homo sapiens): relations recorded in Comparative Toxicogenomics Database

OSTM1-AS1 is affected by benzo[a]pyrene [PMID 30157460].